Receptor: J3QK47
Organism: Mus musculus

Ligands in cell-cell communication lists:
Arf1 (ADP-ribosylation factor 1): listed by OmniPath ligrecextra; stimulation; PMID 10801846, 11373276, 12519790